MED1: innate immunity interactions
Curated in InnateDB. Organism: Homo sapiens.

IGFBP1 interacts with MED1 (physical association; IGFBP1 dna). chromatin immunoprecipitation assays, epithelial cell, osteosarcoma cell line, PMID 16239257
IRF8 interacts with MED1 (physical association; IRF8 dna). chromatin immunoprecipitation assays, epithelial cell, osteosarcoma cell line, PMID 16239257
MED1 interacts with Cebpb (physical association). coimmunoprecipitation, PMID 18339625
MED1 interacts with ELAVL1 (physical association; MED1 rna). anti bait coimmunoprecipitation, epithelial cell, cervical cancer cell line, PMID 19322201
MED1 interacts with TSC22D3 (physical association; TSC22D3 dna). chromatin immunoprecipitation assays, epithelial cell, osteosarcoma cell line, PMID 16239257
MED1 physically interacts with RXRA (physical interaction). pull down, PMID 10891484; pull down, PMID 11027271; two hybrid, PMID 10935544
MED1 physically interacts with THRA (physical interaction). pull down, PMID 10891484; far western blotting, PMID 9653119; pull down, PMID 9653119; pull down, PMID 10037764; pull down, PMID 10733574; pull down, PMID 16799563; pull down, PMID 21868449
MED1 physically interacts with Vdr (physical interaction). pull down, PMID 10891484
PPARA physically interacts with MED1 (physical interaction). pull down, PMID 10891484
THRB physically interacts with MED1 (physical interaction). surface plasmon resonance, PMID 10891484